Qingfei Tongluo Jiedu formula (QTJD) in the treatment of Mycoplasma pneumoniae pneumonia (MPP)
Qingfei Tongluo Jiedu Formula Regulates M2 Macrophage Polarization via the Butyric Acid-GPR109A-MAPK Pathway for the Treatment of Mycoplasma pneumoniae Pneumonia. Zhilin Liu, et al. Pharmaceuticals (Basel). 2026 Feb;19(2). PMC12943385, F9

Mechanism of Qingfei Tongluo Jiedu formula (QTJD) in the treatment of Mycoplasma pneumoniae pneumonia (MPP). (a) MP infection reduces the abundance of butyrate-producing bacteria, leading to decreased butyrate concentrations. This failure to effectively activate GPR109A results in M1 macrophage polarisation, release of inflammatory cytokines, and exacerbated pulmonary inflammatory responses. QTJD increases the abundance of beneficial gut bacteria, particularly butyrate-producing strains, elevates butyrate levels, and activates the GPR109A receptor. (b) By elevating butyrate concentrations, QTJD activates GPR109A to inhibit the MAPK pathway, specifically suppressing ERK1/2 expression. This converts macrophages towards an anti-inflammatory M2 phenotype, diminishing pro-inflammatory cytokine release and thereby mitigating inflammatory responses

Text mining of the figure suggests these Homo sapiens genes: C6, CXCL10, IL6, CD86, ARG1
Text mining of the figure suggests these Mus musculus genes: C6, Tlr4, Cxcl10, Il6, Mp, Cd86, ras
